2610005L07Rik (MGI:MGI:1914283)
Organism: Mus musculus
Type: Gene Ontology causal activity model

Annotated activities:
- 2610005L07Rik acts causally upstream of or within skeletal system morphogenesis [PMID 17143286]
- 2610005L07Rik acts causally upstream of or within estrogen metabolic process [PMID 19056881]
- 2610005L07Rik acts causally upstream of or within embryonic cranial skeleton morphogenesis [PMID 17143286]
- 2610005L07Rik acts causally upstream of or within luteinization [PMID 19056881]
- 2610005L07Rik acts causally upstream of or within female gonad development [PMID 19056881]
- 2610005L07Rik acts causally upstream of or within platelet-derived growth factor receptor signaling pathway [PMID 17143286]
- 2610005L07Rik acts causally upstream of or within fibroblast migration [PMID 17143286]
- 2610005L07Rik acts causally upstream of or within in utero embryonic development [PMID 17143286]